Organism: Saccharomyces cerevisiae S288C
Source: Saccharomyces Genome Database (part 1 of 6)

Targets (2138):
- SNR17A (snR17a), ncRNA: chromatin immunoprecipitation-chip
- SNR44 (snR44), ncRNA: microarray RNA expression level
- SNR58 (snR58), ncRNA: microarray RNA expression level
- SNR59 (snR59), ncRNA: microarray RNA expression level
- EFB1 (YAL003W), translation elongation factor 1 subunit beta: microarray RNA expression level, cellular response to stress; microarray RNA expression level
- YAL004W: microarray RNA expression level
- SSA1 (YAL005C), Hsp70 family ATPase SSA1: microarray RNA expression level, cellular response to stress
- CYS3 (YAL012W), cystathionine gamma-lyase CYS3: microarray RNA expression level
- DEP1 (YAL013W), Rpd3L histone deacetylase complex subunit DEP1: microarray RNA expression level, cellular response to stress
- SYN8 (YAL014C), syntaxin: microarray RNA expression level, cellular response to stress
- FUN30 (YAL019W), DNA-dependent ATPase FUN30: microarray RNA expression level, cellular response to stress
- ATS1 (YAL020C), Ats1p: microarray RNA expression level, cellular response to stress
- CCR4 (YAL021C), CCR4-NOT core exoribonuclease subunit CCR4: microarray RNA expression level, cellular response to stress
- MAK16 (YAL025C), ribosome biosynthesis protein MAK16: microarray RNA expression level, cellular response to stress
- FRT2 (YAL028W), Frt2p: microarray RNA expression level, cellular response to stress
- GIP4 (YAL031C), protein phosphatase regulator GIP4: microarray RNA expression level, cellular response to stress
- FUN19 (YAL034C), Fun19p: microarray RNA expression level, cellular response to stress
- MTW1 (YAL034W-A), MIND complex subunit MTW1: microarray RNA expression level, cellular response to stress
- FUN12 (YAL035W), translation initiation factor eIF5B: microarray RNA expression level, cellular response to stress; microarray RNA expression level
- RBG1 (YAL036C), GTP-binding protein RBG1: microarray RNA expression level
- YAL037W, uncharacterized protein: microarray RNA expression level, cellular response to stress
- CYC3 (YAL039C), holocytochrome c synthase CYC3: microarray RNA expression level, cellular response to stress
- CLN3 (YAL040C), cyclin CLN3: microarray RNA expression level
- ERV46 (YAL042W), retrograde cargo receptor ERV46: microarray RNA expression level, cellular response to stress
- GCV3 (YAL044C), glycine decarboxylase subunit H: microarray RNA expression level, cellular response to stress; microarray RNA expression level
- AIM2 (YAL049C), protein AIM2: microarray RNA expression level, cellular response to stress
- GPB2 (YAL056W), Gpb2p: microarray RNA expression level
- ECM1 (YAL059W), Ecm1p: microarray RNA expression level, cellular response to stress
- BDH1 (YAL060W), (R,R)-butanediol dehydrogenase: microarray RNA expression level, cellular response to stress
- GDH3 (YAL062W), glutamate dehydrogenase (NADP(+)) GDH3: microarray RNA expression level, cellular response to stress
- FLO9 (YAL063C), flocculin FLO9: microarray RNA expression level, cellular response to stress
- PAU8 (YAL068C), seripauperin PAU8: microarray RNA expression level, cellular response to stress
- RFA1 (YAR007C), replication factor A subunit protein RFA1: microarray RNA expression level, cellular response to stress
- CDC15 (YAR019C), serine/threonine protein kinase CDC15: microarray RNA expression level, cellular response to stress
- PAU7 (YAR020C), seripauperin PAU7: microarray RNA expression level, cellular response to stress
- UIP3 (YAR027W), DUP240 family protein UIP3: microarray RNA expression level, cellular response to stress
- KTD1 (YAR028W), DUP240 family protein: microarray RNA expression level, cellular response to stress
- DFP2 (YAR029W), DUP240 family protein: microarray RNA expression level, cellular response to stress
- MST28 (YAR033W), DUP240 family protein MST28: microarray RNA expression level, cellular response to stress
- YAT1 (YAR035W), carnitine O-acetyltransferase YAT1: microarray RNA expression level, cellular response to stress
- SWH1 (YAR042W), oxysterol-binding protein related protein SWH1: microarray RNA expression level, cellular response to stress
- PHO11 (YAR071W), acid phosphatase PHO11: microarray RNA expression level
- IMD1 (YAR073W), Nonfunctional protein with homology to IMP dehydrogenase; blocked reading frame, located close to the telomere; not expressed at detectable levels; YAR073W and YAR075W comprise a continuous reading frame in most strains of S. cerevisiae; YAR073W/YAR075W together have a paralog, IMD2, that arose from a segmental duplication: microarray RNA expression level, cellular response to stress
- YAR075W: microarray RNA expression level, cellular response to stress; microarray RNA expression level
- UTP20 (YBL004W), Utp20p: microarray RNA expression level, cellular response to stress
- PDR3 (YBL005W), drug-responsive transcription factor PDR3: microarray RNA expression level, cellular response to stress
- SLA1 (YBL007C), cytoskeletal protein-binding protein SLA1: microarray RNA expression level, cellular response to stress
- FUS3 (YBL016W), mitogen-activated serine/threonine-protein kinase FUS3: microarray RNA expression level, cellular response to stress
- POP8 (YBL018C), ribonuclease P: microarray RNA expression level, cellular response to stress
- RFT1 (YBL020W), glycolipid translocation protein: microarray RNA expression level, cellular response to stress
- PIM1 (YBL022C), ATP-dependent Lon protease PIM1: microarray RNA expression level, cellular response to stress
- RRN10 (YBL025W), Rrn10p: microarray RNA expression level, cellular response to stress
- RPL19B (YBL027W), 60S ribosomal protein eL19 RPL19B: microarray RNA expression level, cellular response to stress
- YBL028C, ribosome biogenesis protein: microarray RNA expression level, cellular response to stress
- YBL029W, uncharacterized protein: microarray RNA expression level, cellular response to stress
- HEK2 (YBL032W), Hek2p: microarray RNA expression level, cellular response to stress
- RIB1 (YBL033C), GTP cyclohydrolase II: microarray RNA expression level, cellular response to stress
- YBL036C, pyridoxal phosphate homeostasis protein: microarray RNA expression level, cellular response to stress
- APL3 (YBL037W), Apl3p: microarray RNA expression level, cellular response to stress
- URA7 (YBL039C), CTP synthase URA7: microarray RNA expression level, cellular response to stress
- ERD2 (YBL040C), Erd2p: microarray RNA expression level
- FUI1 (YBL042C), uridine permease: microarray RNA expression level, cellular response to stress
- ECM13 (YBL043W), Ecm13p: microarray RNA expression level, cellular response to stress; microarray RNA expression level
- PSY4 (YBL046W), Psy4p: microarray RNA expression level, cellular response to stress
- RRT1 (YBL048W), Rrt1p: microarray RNA expression level, cellular response to stress
- TOD6 (YBL054W), Tod6p: microarray RNA expression level, cellular response to stress
- PTC3 (YBL056W), type 2C protein phosphatase PTC3: microarray RNA expression level, cellular response to stress
- YEL1 (YBL060W), Arf family guanine nucleotide exchange factor YEL1: microarray RNA expression level, cellular response to stress
- SEF1 (YBL066C), Sef1p: microarray RNA expression level, cellular response to stress
- RPS8A (YBL072C), 40S ribosomal protein eS8 RPS8A: microarray RNA expression level
- SSA3 (YBL075C), Hsp70 family ATPase SSA3: microarray RNA expression level, cellular response to stress
- YBL077W: microarray RNA expression level
- YBL081W, uncharacterized protein: microarray RNA expression level, cellular response to stress
- YBL083C: microarray RNA expression level, cellular response to stress
- RPL23A (YBL087C), 60S ribosomal protein uL14 RPL23A: microarray RNA expression level, cellular response to stress; chromatin immunoprecipitation-chip; microarray RNA expression level
- SCS22 (YBL091C-A), phospholipid metabolism-regulating protein SCS22: microarray RNA expression level, cellular response to stress
- RPL32 (YBL092W), 60S ribosomal protein eL32 RPL32: microarray RNA expression level, cellular response to stress; microarray RNA expression level
- ROX3 (YBL093C), Rox3p: microarray RNA expression level, cellular response to stress
- YBL094C: microarray RNA expression level, cellular response to stress
- SRO77 (YBL106C), putative Rab GTPase-binding protein SRO77: microarray RNA expression level, cellular response to stress
- YBL112C, uncharacterized protein: microarray RNA expression level, cellular response to stress
- RER2 (YBR002C), ditrans,polycis-polyprenyl diphosphate synthase: microarray RNA expression level, cellular response to stress
- RCR1 (YBR005W), Rcr1p: microarray RNA expression level, cellular response to stress
- DSF2 (YBR007C), Dsf2p: microarray RNA expression level, cellular response to stress
- FLR1 (YBR008C), Flr1p: microarray RNA expression level, cellular response to stress
- FUR4 (YBR021W), uracil permease: microarray RNA expression level, cellular response to stress
- OLA1 (YBR025C), Obg-like ATPase: microarray RNA expression level, cellular response to stress; microarray RNA expression level
- CDS1 (YBR029C), phosphatidate cytidylyltransferase: microarray RNA expression level, cellular response to stress
- RPL4A (YBR031W), 60S ribosomal protein uL4 RPL4A: microarray RNA expression level, cellular response to stress; microarray RNA expression level
- EDS1 (YBR033W), Eds1p: chromatin immunoprecipitation-chip, cellular response to heat
- HMT1 (YBR034C), protein-arginine omega-N methyltransferase HMT1: microarray RNA expression level, cellular response to stress
- FIG1 (YBR040W), Fig1p: microarray RNA expression level, cellular response to stress
- QDR3 (YBR043C), Qdr3p: microarray RNA expression level, cellular response to stress
- FMP23 (YBR047W), Fmp23p: microarray RNA expression level, cellular response to stress
- RPS11B (YBR048W), 40S ribosomal protein uS17 RPS11B: microarray RNA expression level, cellular response to stress; chromatin immunoprecipitation-chip; microarray RNA expression level
- RFS1 (YBR052C), flavodoxin-like fold family protein: microarray RNA expression level, cellular response to stress
- YBR053C, regucalcin: microarray RNA expression level, cellular response to stress
- PRP6 (YBR055C), U4/U6-U5 snRNP complex subunit PRP6: microarray RNA expression level, cellular response to stress
- MRX18 (YBR056W), 17-beta-hydroxysteroid dehydrogenase-like protein: microarray RNA expression level, cellular response to stress
- MNC1 (YBR056W-A), Mnc1p: microarray RNA expression level, cellular response to stress
- TRM7 (YBR061C), tRNA methyltransferase TRM7: microarray RNA expression level, cellular response to stress
- YBR062C, uncharacterized protein: microarray RNA expression level, cellular response to stress
- CNM1 (YBR063C), Cnm1p: microarray RNA expression level
- NRG2 (YBR066C), Nrg2p: microarray RNA expression level, cellular response to stress; microarray RNA expression level
- TIP1 (YBR067C), putative lipase: microarray RNA expression level, cellular response to stress
- ALG14 (YBR070C), N-acetylglucosaminyldiphosphodolichol N-acetylglucosaminyltransferase anchoring subunit ALG14: microarray RNA expression level, cellular response to stress
- HSP26 (YBR072W), chaperone protein HSP26: microarray RNA expression level, cellular response to stress
- PFF1 (YBR074W), Pff1p: microarray RNA expression level, cellular response to stress
- SLM4 (YBR077C), Slm4p: microarray RNA expression level, cellular response to stress
- ECM33 (YBR078W), Ecm33p: microarray RNA expression level, cellular response to stress
- RPG1 (YBR079C), translation initiation factor eIF3 core subunit a: microarray RNA expression level, cellular response to stress
- UBC4 (YBR082C), E2 ubiquitin-conjugating protein UBC4: microarray RNA expression level, cellular response to stress
- AAC3 (YBR085W), ADP/ATP carrier protein AAC3: microarray RNA expression level, cellular response to stress
- POL30 (YBR088C), proliferating cell nuclear antigen: microarray RNA expression level, cellular response to stress
- PHO3 (YBR092C), acid phosphatase PHO3: microarray RNA expression level
- PHO5 (YBR093C), acid phosphatase PHO5: microarray RNA expression level
- RXT2 (YBR095C), Rxt2p: microarray RNA expression level
- YBR096W, uncharacterized protein: microarray RNA expression level, cellular response to stress
- VPS15 (YBR097W), ubiquitin-binding serine/threonine protein kinase VPS15: microarray RNA expression level, cellular response to stress
- YBR099C: microarray RNA expression level, cellular response to stress
- VID24 (YBR105C), glucose-induced degradation complex subunit VID24: microarray RNA expression level, cellular response to stress; microarray RNA expression level
- SND3 (YBR106W), Snd3p: microarray RNA expression level
- AIM3 (YBR108W), Aim3p: microarray RNA expression level, cellular response to stress
- YSA1 (YBR111C), ADP-ribose diphosphatase: microarray RNA expression level, cellular response to stress
- LYS2 (YBR115C), L-aminoadipate-semialdehyde dehydrogenase: microarray RNA expression level, cellular response to stress
- YBR116C: microarray RNA expression level, cellular response to stress
- MUD1 (YBR119W), Mud1p: microarray RNA expression level, cellular response to stress
- GRS1 (YBR121C), glycine--tRNA ligase: microarray RNA expression level, cellular response to stress
- TFC1 (YBR123C), transcription factor TFIIIC subunit TFC1: microarray RNA expression level, cellular response to stress
- MEO1 (YBR126W-A), Meo1p: microarray RNA expression level, cellular response to stress
- SHE3 (YBR130C), She3p: microarray RNA expression level, cellular response to stress
- CCZ1 (YBR131W), Ccz1p: microarray RNA expression level, cellular response to stress
- AGP2 (YBR132C), Agp2p: microarray RNA expression level
- HSL7 (YBR133C), protein arginine N-methyltransferase: microarray RNA expression level, cellular response to stress
- YBR137W, uncharacterized protein: microarray RNA expression level, cellular response to stress; microarray RNA expression level
- BMT2 (YBR141C), 25S rRNA (adenine2142-N1)-methyltransferase: microarray RNA expression level, cellular response to stress
- MAK5 (YBR142W), ATP-dependent RNA helicase: microarray RNA expression level, cellular response to stress
- SUP45 (YBR143C), translation termination factor eRF1: microarray RNA expression level, cellular response to stress; microarray RNA expression level
- ADH5 (YBR145W), alcohol dehydrogenase ADH5: microarray RNA expression level, cellular response to stress; microarray RNA expression level
- RPB5 (YBR154C), DNA-directed RNA polymerase core subunit RPB5: microarray RNA expression level, cellular response to stress; microarray RNA expression level
- CNS1 (YBR155W), HSP70/90 family co-chaperone CNS1: microarray RNA expression level, cellular response to stress
- SLI15 (YBR156C), Sli15p: microarray RNA expression level, cellular response to stress; microarray RNA expression level
- ICS2 (YBR157C), Ics2p: microarray RNA expression level
- CDC28 (YBR160W), cyclin-dependent serine/threonine-protein kinase CDC28: microarray RNA expression level, cellular response to stress
- TOS1 (YBR162C), Tos1p: microarray RNA expression level, cellular response to stress
- POP7 (YBR167C), ribonuclease P/MRP protein subunit POP7: microarray RNA expression level, cellular response to stress
- SSE2 (YBR169C), adenyl-nucleotide exchange factor SSE2: microarray RNA expression level, cellular response to stress
- NPL4 (YBR170C), nuclear protein localization protein 4: microarray RNA expression level, cellular response to stress
- SEC66 (YBR171W), Sec63 complex subunit SEC66: microarray RNA expression level, cellular response to stress
- SWD3 (YBR175W), Swd3p: microarray RNA expression level, cellular response to stress
- EHT1 (YBR177C), medium-chain fatty acid ethyl ester synthase/esterase: microarray RNA expression level, cellular response to stress
- RPS6B (YBR181C), 40S ribosomal protein eS6 RPS6B: microarray RNA expression level
- GDT1 (YBR187W), putative ribosome biosynthesis protein GDT1: microarray RNA expression level
- NTC20 (YBR188C), Ntc20p: microarray RNA expression level, cellular response to stress; chromatin immunoprecipitation-chip
- RPS9B (YBR189W), 40S ribosomal protein uS4 RPS9B: chromatin immunoprecipitation-chip; microarray RNA expression level
- RPL21A (YBR191W), 60S ribosomal protein eL21 RPL21A: microarray RNA expression level
- MSI1 (YBR195C), Msi1p: microarray RNA expression level, cellular response to stress
- PGI1 (YBR196C), glucose-6-phosphate isomerase: microarray RNA expression level
- KTR4 (YBR199W), putative mannosyltransferase: microarray RNA expression level, cellular response to stress
- DER1 (YBR201W), derlin: microarray RNA expression level, cellular response to stress
- AME1 (YBR211C), Ame1p: microarray RNA expression level, cellular response to stress
- MET8 (YBR213W), bifunctional precorrin-2 dehydrogenase/sirohydrochlorin ferrochelatase MET8: microarray RNA expression level, cellular response to stress
- ATG12 (YBR217W), Atg12p: microarray RNA expression level, cellular response to stress
- PCS60 (YBR222C), Pcs60p: microarray RNA expression level, cellular response to stress; microarray RNA expression level
- TDP1 (YBR223C), tyrosyl-DNA phosphodiesterase 1: microarray RNA expression level, cellular response to stress
- YBR225W, uncharacterized protein: microarray RNA expression level, cellular response to stress
- SWC5 (YBR231C), Swc5p: microarray RNA expression level, cellular response to stress
- PBP2 (YBR233W), telomere maintenance protein PBP2: microarray RNA expression level, cellular response to stress
- THI2 (YBR240C), Thi2p: microarray RNA expression level, cellular response to stress
- GPX2 (YBR244W), glutathione peroxidase GPX2: microarray RNA expression level, cellular response to stress
- RRT2 (YBR246W), diphthamide synthase: microarray RNA expression level, cellular response to stress; microarray RNA expression level
- ENP1 (YBR247C), snoRNA-binding rRNA-processing protein ENP1: microarray RNA expression level, cellular response to stress
- HIS7 (YBR248C), imidazoleglycerol-phosphate synthase: microarray RNA expression level, cellular response to stress
- ARO4 (YBR249C), 3-deoxy-7-phosphoheptulonate synthase ARO4: microarray RNA expression level, cellular response to stress; microarray RNA expression level
- SPO23 (YBR250W), Spo23p: microarray RNA expression level, cellular response to stress
- TRS20 (YBR254C), TRAPP subunit TRS20: microarray RNA expression level, cellular response to stress
- RIB5 (YBR256C), riboflavin synthase: microarray RNA expression level, cellular response to stress
- POP4 (YBR257W), RNase P/RNase MRP complex subunit: microarray RNA expression level, cellular response to stress
- SHG1 (YBR258C), Shg1p: microarray RNA expression level, cellular response to stress
- RGD1 (YBR260C), GTPase-activating protein RGD1: microarray RNA expression level, cellular response to stress
- TSC10 (YBR265W), 3-dehydrosphinganine reductase: microarray RNA expression level, cellular response to stress
- REI1 (YBR267W), Rei1p: microarray RNA expression level, cellular response to stress
- EFM2 (YBR271W), S-adenosylmethionine-dependent methyltransferase: microarray RNA expression level, cellular response to stress
- DPB3 (YBR278W), DNA polymerase epsilon noncatalytic subunit: microarray RNA expression level, cellular response to stress
- HAB1 (YBR285W), Hab1p: microarray RNA expression level, cellular response to stress
- APE3 (YBR286W), aminopeptidase Y: microarray RNA expression level, cellular response to stress; microarray RNA expression level
- YBR287W, uncharacterized protein: microarray RNA expression level
- CTP1 (YBR291C), Ctp1p: microarray RNA expression level, cellular response to stress
- VBA2 (YBR293W), Vba2p: microarray RNA expression level, cellular response to stress
- PHO89 (YBR296C), Pho89p: microarray RNA expression level
- MAL32 (YBR299W), alpha-glucosidase MAL32: microarray RNA expression level, cellular response to stress
- COS2 (YBR302C), Cos2p: microarray RNA expression level, cellular response to stress
- STP22 (YCL008C), ubiquitin-binding ESCRT-I subunit protein STP22: microarray RNA expression level, cellular response to stress
- ILV6 (YCL009C), acetolactate synthase regulatory subunit: microarray RNA expression level, cellular response to stress; microarray RNA expression level
- LEU2 (YCL018W), 3-isopropylmalate dehydrogenase: microarray RNA expression level, cellular response to stress
- KCC4 (YCL024W), serine/threonine protein kinase: microarray RNA expression level, cellular response to stress
- AGP1 (YCL025C), amino acid transporter AGP1: microarray RNA expression level, cellular response to stress
- FRM2 (YCL026C-A), type II nitroreductase: microarray RNA expression level, cellular response to stress
- FUS1 (YCL027W), Fus1p: microarray RNA expression level, cellular response to stress; microarray RNA expression level
- BIK1 (YCL029C), Bik1p: microarray RNA expression level, cellular response to stress
- RRP7 (YCL031C), Rrp7p: microarray RNA expression level, cellular response to stress
- MXR2 (YCL033C), peptide-methionine (R)-S-oxide reductase: microarray RNA expression level, cellular response to stress
- GRX1 (YCL035C), dithiol glutaredoxin GRX1: microarray RNA expression level, cellular response to stress
- GFD2 (YCL036W), Gfd2p: microarray RNA expression level, cellular response to stress
- SRO9 (YCL037C), Sro9p: microarray RNA expression level, cellular response to stress
- GID7 (YCL039W), glucose-induced degradation complex subunit GID7: microarray RNA expression level, cellular response to stress
- GLK1 (YCL040W), glucokinase: microarray RNA expression level, cellular response to stress; microarray RNA expression level
- YCL042W, uncharacterized protein: microarray RNA expression level, cellular response to stress
- PDI1 (YCL043C), protein disulfide isomerase PDI1: microarray RNA expression level, cellular response to stress; microarray RNA expression level
- MGR1 (YCL044C), Mgr1p: microarray RNA expression level, cellular response to stress
- KTA1 (YCL049C), K62 aerolysin-like protein KTA1: microarray RNA expression level, cellular response to stress
- SPB1 (YCL054W), 27S pre-rRNA (guanosine2922-2'-O)-methyltransferase: microarray RNA expression level, cellular response to stress
- KAR4 (YCL055W), Kar4p: microarray RNA expression level, cellular response to stress; microarray RNA expression level
- PEX34 (YCL056C), Pex34p: microarray RNA expression level, cellular response to stress
- KRR1 (YCL059C), ribosome biosynthesis protein KRR1: microarray RNA expression level, cellular response to stress
- MRC1 (YCL061C), chromatin-modulating protein MRC1: microarray RNA expression level, cellular response to stress
- YCL065W: microarray RNA expression level, cellular response to stress
- HMLALPHA2 (YCL067C), homeodomain mating type protein alpha2: microarray RNA expression level, cellular response to stress
- RVS161 (YCR009C), amphiphysin-like protein RVS161: microarray RNA expression level, cellular response to stress
- ADY2 (YCR010C), Ady2p: microarray RNA expression level, cellular response to stress
- ADP1 (YCR011C), putative ATP-dependent permease ADP1: microarray RNA expression level, cellular response to stress
- PGK1 (YCR012W), phosphoglycerate kinase: microarray RNA expression level
- YCR013C: microarray RNA expression level
- POL4 (YCR014C), DNA-directed DNA polymerase IV: microarray RNA expression level
- CTO1 (YCR015C), Cto1p: microarray RNA expression level
- RBP95 (YCR016W), RNA-binding ribosome assembly factor RBP95: microarray RNA expression level, cellular response to stress
- SRD1 (YCR018C), Srd1p: microarray RNA expression level, cellular response to stress
- MAK32 (YCR019W), Mak32p: microarray RNA expression level, cellular response to stress
- PET18 (YCR020C), Pet18p: microarray RNA expression level, cellular response to stress
- HTL1 (YCR020W-B), Htl1p: microarray RNA expression level, cellular response to stress
- HSP30 (YCR021C), Hsp30p: chromatin immunoprecipitation-chip, cellular response to heat; microarray RNA expression level, cellular response to stress; microarray RNA expression level
- RPS14A (YCR031C), 40S ribosomal protein uS11 RPS14A: microarray RNA expression level, cellular response to stress; microarray RNA expression level
- ELO2 (YCR034W), fatty acid elongase ELO2: microarray RNA expression level, cellular response to stress
- RRP43 (YCR035C), exosome non-catalytic core subunit RRP43: microarray RNA expression level, cellular response to stress
- RBK1 (YCR036W), putative ribokinase: microarray RNA expression level, cellular response to stress
- TAF2 (YCR042C), transcription initiation factor TFIID subunit TAF2: microarray RNA expression level, cellular response to stress
- PER1 (YCR044C), Per1p: microarray RNA expression level, cellular response to stress
- THR4 (YCR053W), threonine synthase THR4: microarray RNA expression level
- PWP2 (YCR057C), snoRNA-binding rRNA-processing protein PWP2: microarray RNA expression level, cellular response to stress
- YIH1 (YCR059C), Yih1p: microarray RNA expression level, cellular response to stress
- TVS1 (YCR061W), Tvs1p: microarray RNA expression level, cellular response to stress
- BUD31 (YCR063W), U2 snRNP complex subunit BUD31: microarray RNA expression level, cellular response to stress
- ATG15 (YCR068W), triglyceride lipase ATG15: microarray RNA expression level, cellular response to stress
- RSA4 (YCR072C), Rsa4p: microarray RNA expression level, cellular response to stress
- SSK22 (YCR073C), mitogen-activated protein kinase kinase kinase SSK22: microarray RNA expression level, cellular response to stress
- ERS1 (YCR075C), cystinosin-like protein ERS1: microarray RNA expression level, cellular response to stress
- CSM1 (YCR086W), Csm1p: microarray RNA expression level, cellular response to stress
- YCR087C-A, uncharacterized protein: microarray RNA expression level, cellular response to stress; microarray RNA expression level
- FIG2 (YCR089W), Fig2p: microarray RNA expression level, cellular response to stress
- CDC39 (YCR093W), CCR4-NOT core subunit CDC39: microarray RNA expression level, cellular response to stress
- CDC50 (YCR094W), aminophospholipid translocase regulatory protein CDC50: microarray RNA expression level, cellular response to stress
- HMRA2 (YCR096C), homeodomain mating type protein a2: microarray RNA expression level, cellular response to stress
- YCR097W-A: microarray RNA expression level, cellular response to stress
- YCR102C, uncharacterized protein: microarray RNA expression level, cellular response to stress; microarray RNA expression level
- MCD1 (YDL003W), kleisin alpha: microarray RNA expression level, cellular response to stress
- RPT2 (YDL007W), proteasome regulatory particle base subunit RPT2: microarray RNA expression level, cellular response to stress
- YDL012C, uncharacterized protein: microarray RNA expression level, cellular response to stress
- NOP1 (YDL014W), rRNA methyltransferase NOP1: microarray RNA expression level, cellular response to stress; microarray RNA expression level
- RPN4 (YDL020C), stress-regulated transcription factor RPN4: microarray RNA expression level, cellular response to stress
- GPM2 (YDL021W), phosphoglycerate mutase family protein GPM2: microarray RNA expression level, cellular response to stress
- DIA3 (YDL024C), putative acid phosphatase DIA3: microarray RNA expression level, cellular response to stress
- PRP9 (YDL030W), SF3a splicing factor complex subunit PRP9: microarray RNA expression level, cellular response to stress
- DBP10 (YDL031W), ATP-dependent RNA helicase DBP10: microarray RNA expression level, cellular response to stress
- PRM7 (YDL039C), pheromone-regulated protein PRM7: microarray RNA expression level, cellular response to stress
- SIT4 (YDL047W), type 2A-related serine/threonine-protein phosphatase SIT4: microarray RNA expression level, cellular response to stress
- KNH1 (YDL049C), Knh1p: microarray RNA expression level, cellular response to stress
- LHP1 (YDL051W), tRNA maturation protein LHP1: microarray RNA expression level, cellular response to stress; microarray RNA expression level
- SLC1 (YDL052C), 1-acylglycerol-3-phosphate O-acyltransferase SLC1: microarray RNA expression level, cellular response to stress
- PBP4 (YDL053C), Pbp4p: microarray RNA expression level, cellular response to stress
- YDL057W, uncharacterized protein: microarray RNA expression level, cellular response to stress
- TSR1 (YDL060W), small subunit rRNA maturation protein TSR1: microarray RNA expression level, cellular response to stress
- RPS29B (YDL061C), 40S ribosomal protein uS14 RPS29B: microarray RNA expression level
- SYO1 (YDL063C), Syo1p: microarray RNA expression level, cellular response to stress; microarray RNA expression level
- CBS1 (YDL069C), Cbs1p: microarray RNA expression level, cellular response to stress
- BDF2 (YDL070W), Bdf2p: microarray RNA expression level, cellular response to stress
- RPL31A (YDL075W), 60S ribosomal protein eL31 RPL31A: microarray RNA expression level, cellular response to stress; microarray RNA expression level
- RXT3 (YDL076C), Rxt3p: microarray RNA expression level, cellular response to stress
- RPP1A (YDL081C), ribosomal protein P1 RPP1A: microarray RNA expression level, cellular response to stress; microarray RNA expression level
- RPL13A (YDL082W), 60S ribosomal protein eL13 RPL13A: microarray RNA expression level, cellular response to stress; microarray RNA expression level
- RPS16B (YDL083C), 40S ribosomal protein uS9 RPS16B: microarray RNA expression level, cellular response to stress; microarray RNA expression level
- SUB2 (YDL084W), ATP-dependent RNA helicase SUB2: microarray RNA expression level, cellular response to stress
- YDL085C-A, uncharacterized protein: microarray RNA expression level, cellular response to stress
- YDL086W, carboxymethylenebutenolidase: microarray RNA expression level, cellular response to stress
- NUR1 (YDL089W), Nur1p: microarray RNA expression level, cellular response to stress
- RAM1 (YDL090C), protein farnesyltransferase: microarray RNA expression level, cellular response to stress
- SRP14 (YDL092W), RNA-binding signal recognition particle subunit SRP14: microarray RNA expression level, cellular response to stress
- PMT1 (YDL095W), dolichyl-phosphate-mannose-protein mannosyltransferase PMT1: microarray RNA expression level
- RPN6 (YDL097C), proteasome regulatory particle lid subunit RPN6: microarray RNA expression level, cellular response to stress
- SNU23 (YDL098C), U4/U6-U5 snRNP complex subunit SNU23: microarray RNA expression level, cellular response to stress
- YDL114W, short-chain dehydrogenase/reductase: microarray RNA expression level, cellular response to stress
- IWR1 (YDL115C), Iwr1p: microarray RNA expression level, cellular response to stress
- CYK3 (YDL117W), Cyk3p: microarray RNA expression level, cellular response to stress
- YFH1 (YDL120W), ferroxidase: microarray RNA expression level, cellular response to stress
- EXP1 (YDL121C), Exp1p: microarray RNA expression level, cellular response to stress
- CDC48 (YDL126C), AAA family ATPase CDC48: microarray RNA expression level, cellular response to stress
- YDL129W, uncharacterized protein: microarray RNA expression level, cellular response to stress
- RPP1B (YDL130W), ribosomal protein P1 RPP1B: microarray RNA expression level, cellular response to stress; microarray RNA expression level
- LYS21 (YDL131W), homocitrate synthase LYS21: microarray RNA expression level, cellular response to stress
- SRF1 (YDL133W), phospholipase D regulator: microarray RNA expression level, cellular response to stress
- ARF2 (YDL137W), Arf family GTPase ARF2: microarray RNA expression level, cellular response to stress
- RGT2 (YDL138W), glucose sensor: microarray RNA expression level, cellular response to stress
- RPN5 (YDL147W), proteasome regulatory particle lid subunit RPN5: microarray RNA expression level, cellular response to stress
- NOP14 (YDL148C), snoRNA-binding rRNA-processing protein NOP14: microarray RNA expression level, cellular response to stress
- RPC53 (YDL150W), DNA-directed RNA polymerase III subunit C53: microarray RNA expression level, cellular response to stress
- SAS10 (YDL153C), rRNA-processing protein SAS10: microarray RNA expression level, cellular response to stress
- YDL158C: microarray RNA expression level, cellular response to stress
- STE7 (YDL159W), mitogen-activated protein kinase kinase STE7: microarray RNA expression level, cellular response to stress
- CDC9 (YDL164C), DNA ligase (ATP) CDC9: microarray RNA expression level, cellular response to stress
- FAP7 (YDL166C), nucleoside-triphosphatase: microarray RNA expression level, cellular response to stress
- NRP1 (YDL167C), Nrp1p: microarray RNA expression level, cellular response to stress; microarray RNA expression level
- UGA3 (YDL170W), Uga3p: microarray RNA expression level, cellular response to stress
- DLD1 (YDL174C), D-lactate dehydrogenase: microarray RNA expression level, cellular response to stress
- YDL177C, uncharacterized protein: microarray RNA expression level, cellular response to stress
- LYS20 (YDL182W), homocitrate synthase LYS20: microarray RNA expression level, cellular response to stress
- RPL35A (YDL191W), 60S ribosomal protein uL29 RPL35A: microarray RNA expression level, cellular response to stress
- ARF1 (YDL192W), Arf family GTPase ARF1: microarray RNA expression level, cellular response to stress
- ASF2 (YDL197C), Asf2p: microarray RNA expression level, cellular response to stress
- GGC1 (YDL198C), Ggc1p: microarray RNA expression level
- TRM8 (YDL201W), tRNA (guanine46-N7)-methyltransferase: microarray RNA expression level, cellular response to stress
- MRPL11 (YDL202W), mitochondrial 54S ribosomal protein uL10m MRPL11: microarray RNA expression level, cellular response to stress
- RTN2 (YDL204W), Rtn2p: microarray RNA expression level, cellular response to stress
- NHP2 (YDL208W), snoRNA-binding protein NHP2: microarray RNA expression level, cellular response to stress
- UGA4 (YDL210W), Uga4p: microarray RNA expression level, cellular response to stress
- YDL211C, uncharacterized protein: microarray RNA expression level, cellular response to stress
- NOP6 (YDL213C), Nop6p: microarray RNA expression level, cellular response to stress
- GDH2 (YDL215C), glutamate dehydrogenase (NAD(+)): microarray RNA expression level, cellular response to stress
- RRI1 (YDL216C), COP9 signalosome catalytic subunit RRI1: microarray RNA expression level, cellular response to stress
- YDL218W, uncharacterized protein: microarray RNA expression level, cellular response to stress
- DTD1 (YDL219W), D-tyrosyl-tRNA(Tyr) deacylase: microarray RNA expression level, cellular response to stress
- WHI4 (YDL224C), Whi4p: microarray RNA expression level, cellular response to stress
- HO (YDL227C), Hop: microarray RNA expression level, cellular response to stress
- YDL228C: microarray RNA expression level
- SSB1 (YDL229W), Hsp70 family ATPase SSB1: microarray RNA expression level
- OST4 (YDL232W), olichyl-diphosphooligosaccharide--protein glycotransferase OST4: microarray RNA expression level, cellular response to stress
- LRG1 (YDL240W), GTPase-activating protein LRG1: microarray RNA expression level, cellular response to stress
- YDL241W, uncharacterized protein: microarray RNA expression level, cellular response to stress; microarray RNA expression level
- MPH2 (YDL247W), alpha-glucoside permease: microarray RNA expression level, cellular response to stress
- COS7 (YDL248W), Cos7p: microarray RNA expression level, cellular response to stress
- NTH1 (YDR001C), alpha,alpha-trehalase NTH1: microarray RNA expression level, cellular response to stress
- YRB1 (YDR002W), Ran GTPase-binding protein YRB1: microarray RNA expression level, cellular response to stress
- RAD57 (YDR004W), putative DNA-dependent ATPase RAD57: microarray RNA expression level, cellular response to stress
- TRP1 (YDR007W), phosphoribosylanthranilate isomerase TRP1: microarray RNA expression level, cellular response to stress
- SNQ2 (YDR011W), ATP-binding cassette transporter SNQ2: microarray RNA expression level, cellular response to stress
- RPL4B (YDR012W), 60S ribosomal protein uL4 RPL4B: microarray RNA expression level, cellular response to stress; microarray RNA expression level
- PSF1 (YDR013W), DNA replication protein PSF1: microarray RNA expression level, cellular response to stress
- DAD1 (YDR016C), Dad1p: microarray RNA expression level, cellular response to stress
- GCV1 (YDR019C), glycine decarboxylase subunit T: microarray RNA expression level, cellular response to stress; microarray RNA expression level
- DAS2 (YDR020C), putative uridine kinase DAS2: microarray RNA expression level, cellular response to stress
- FAL1 (YDR021W), ATP-dependent RNA helicase FAL1: microarray RNA expression level, cellular response to stress
- ATG31 (YDR022C), Atg31p: microarray RNA expression level, cellular response to stress
- SES1 (YDR023W), serine--tRNA ligase SES1: microarray RNA expression level, cellular response to stress; microarray RNA expression level
- RPS11A (YDR025W), 40S ribosomal protein uS17 RPS11A: microarray RNA expression level
- VPS54 (YDR027C), Vps54p: microarray RNA expression level, cellular response to stress
- MRH1 (YDR033W), Mrh1p: microarray RNA expression level, cellular response to stress
- CPP3 (YDR034W-B), cysteine-rich palmitoylated domain-containing protein CPP3: microarray RNA expression level, cellular response to stress
- KRS1 (YDR037W), lysine--tRNA ligase KRS1: microarray RNA expression level, cellular response to stress

Regulator: SFP1
Regulator gene: YLR403W, zinc-coordinating transcription factor SFP1
